Automatic matches of the figure's words to Homo sapiens gene names (unchecked): S100A9, BMP2, RUNX2

Caption: Role of the S100A9‐receptor for advanced glycation end products (RAGE) signalling pathway in cardiovascular disease. S100A9 binds to RAGE, activating NF‐κB and increasing pro‐inflammatory cytokines, leading to inflammation. It also activates p38 and ERK1/2, disrupting endothelial barrier function. Additionally, it decreases Nrf‐2 activity, promoting microcalcification of extracellular vesicles and regulating calcium homeostasis. Dia‐1, diaphanous‐1; Nrf‐2, nuclear factor 2 erythroid related factor 2; BMP‐2/4, bone morphogenetic protein 2/4; ALP, alkaline phosphatase; Runx‐2, runt‐related transcription factor 2; OC, osteocalcin; OPN, osteopontin
Paper: Advances in the study of S100A9 in cardiovascular diseases. Fengling Chen, et al. Cell Prolif. 2024 Aug;57(8). PMC11294427, F3
Pathway figure: The S100A9‐receptor for advanced glycation end products (RAGE) signalling pathway in cardiovascular disease
